Organism: Homo sapiens

Causal relations, from stimulus to outcome:
- IDH1 (Isocitrate dehydrogenase [NADP] cytoplasmic) up-regulates the quantity of 2-oxoglutarate(2-) (small molecule) by chemical modification.
  Evidence (PMID 29090344; Homo sapiens): Two of the most commonly mutated genes in AML encode for two isoforms of isocitrate dehydrogenase (IDH), IDH1 and IDH2. IDH1 and IDH2 are two isoforms of isocitrate dehydrogenase that perform crucial roles in cellular metabolism. Somatic mutations in either of these two genes impart a neomorphic enzymatic activity upon the encoded enzymes resulting in the ability to convert α-ketoglutarate (αKG) into the oncometabolite R2-hydroxyglutarate (R2-HG), which can competitively inhibit multiple αKG-dependent dioxygenases.
- NPM1 (Nucleophosmin) up-regulates the quantity of FBXW7 by binding.
  Evidence (PMID 18625840; Mus musculus, MEF cell): We report here that NPM regulates turnover of the c-Myc oncoprotein by acting on the F-box protein Fbw7 , a component of the E3 ligase complex involved in the ubiquitination and proteasome degradation of c-Myc. NPM was required for nucleolar localization and stabili- zation of Fbw7
- NPM1 represses the expression of HOXA9 [nuclear factor] by transcriptional regulation.
  Evidence (PMID 30205049; Homo sapiens): In AML cells, NPM1 mutations result in abnormal cytoplasmic localization of the mutant protein (NPM1c); however, it is unknown whether NPM1c is required to maintain the leukemic state. Here, we show that loss of NPM1c from the cytoplasm, either through nuclear relocalization or targeted degradation, results in immediate downregulation of homeobox (HOX) genes followed by differentiation.
- NPM1 up-regulates the activity of CDKN2A by binding.
  Evidence (PMID 16199867; Mus musculus): The Arf-NPM interaction seems to be critical in regulating the stability of both proteins. Arf, in fact, induces polyubiquitination and degradation of NPM and inhibits its effects on ribogenesis (18). NPM, instead, protects Arf from degradation and, surprisingly, antagonizes its ability to inhibit cell division
- IDH2 (Isocitrate dehydrogenase [NADP], mitochondrial) up-regulates the quantity of 2-oxoglutarate(2-) (small molecule) by chemical modification.
  Evidence (PMID 29090344; Homo sapiens): Two of the most commonly mutated genes in AML encode for two isoforms of isocitrate dehydrogenase (IDH), IDH1 and IDH2. IDH1 and IDH2 are two isoforms of isocitrate dehydrogenase that perform crucial roles in cellular metabolism. Somatic mutations in either of these two genes impart a neomorphic enzymatic activity upon the encoded enzymes resulting in the ability to convert α-ketoglutarate (αKG) into the oncometabolite R2-hydroxyglutarate (R2-HG), which can competitively inhibit multiple αKG-dependent dioxygenases.
- DNMT3A (DNA (cytosine-5)-methyltransferase 3A) represses the expression of CDKN2A by transcriptional regulation (indirect).
  Evidence (PMID 26350239; Homo sapiens): Quantitative real-time PCR (qPCR) was used to investigate the effect of DNMT3A on p18INK4C expression, along with the other INK4 members, including p15INK4B, p16INK4A and p19INK4D. The results showed that the depletion of DNMT3A increased the transcriptional levels of the four members of the INK4 family
- DNMT3A up-regulates Differentiation (phenotype) (indirect).
  Evidence (PMID 27639498; Homo sapiens): The DNA methyltransferase 3 genes (DNMT3A and DNMT3B) encode methyltransferases that catalyze the addition of a methyl group to the cytosine residue of CpG dinucleotide; therefore they play an essential role in DNA methylation and gene silencing regulatory processes. DNMT3A function is involved in hematopoietic stem cells (HSCs) renewal and myeloid differentiation.
- DNMT3A represses the expression of HOXA9 [nuclear factor] by transcriptional regulation (indirect).
  Evidence (PMID 24280869; Homo sapiens): HOXA9 is significantly upregulated in both categories of DNMT3A modifications and this has been associated with poor prognosis in AML before (Figure 3d). In fact, almost the entire HOXA and HOXB cluster were significantly upregulated in AML samples with either epimutation or mutation in DNMT3A.
- DNMT3A represses the expression of MEIS1 [nuclear factor] by transcriptional regulation (indirect).
  Evidence (PMID 28288143; Homo sapiens): Our results indicate that, in the absence of mixed lineage leukemia fusions, an alternative pathway for engaging an oncogenic MEIS1-dependent transcriptional program can be mediated by DNMT3A mutations.Under these circumstances, those AML patients carrying the alteration in the DNA methyltransferase would undergo a hypomethylation event at the MEIS1 promoter that would lead to the overexpression of this key oncogene in leukemia.
- DNMT3A represses the expression of CCND1 [nuclear factor] by transcriptional regulation (indirect).
  Evidence (PMID 19786833; Homo sapiens): Based on one of these publications, we here showed that the interaction of Dnmt3a with c-myc promote the specific methylation of CG dinucleotides localized in c-myc boxes of promoter regions of CDKN2a, CCND1 and TIMP2 genes. Acellular experiments corroborated and complemented these results by revealing that the specificity of consensus sequence for DNA methylation of Dnmt3a is increased in presence of c-myc.
- 2-oxoglutarate(2-) (small molecule) up-regulates the activity of TET2 by binding.
  Evidence (PMID 25699704; Homo sapiens): A second group of AML patients (15%–33% of all cases) harbor mutations in either the isocitrate dehydrogenase (IDH) 1 or 2 gene (Shih et al., 2012). These enzymes produce α-ketoglutarate (α-KG), which is required for TET activity.
- CDKN2A (Cyclin-dependent kinase inhibitor 2A) down-regulates Proliferation (phenotype) (indirect).
  Evidence (PMID 7972006; Homo sapiens, carcinoma cell): Transfection of the p16INK4 cDNA expression vector into carcinoma cells inhibits their colony-forming efficiency and the p16INK4 expressing cells are selected against with continued passage in vitro. These results are consistent with the hypothesis that p16INK4 is a tumor-suppressor protein and that genetic and epigenetic abnormalities in genes controlling the G1 checkpoint can lead to both escape from senescence and cancer formation.
- CDKN2A (Tumor suppressor ARF) down-regulates the activity of MDM2 by relocalization.
  Evidence (PMID 23416275; Homo sapiens): We propose that p14(arf) increases the binding of p53-mdm2 complexes to chromatin, thereby limiting the access of protein deacetylases to p53.
- FBXW7 (F-box/WD repeat-containing protein 7) down-regulates the quantity of MYC [nuclear factor] by ubiquitination; acting in SCF-FBW7.
  Evidence (PMID 20852628; Homo sapiens): We now show that the F-box protein Fbw7 interacts with and thereby destabilizes c-Myc in a manner dependent on phosphorylation of MB1. Whereas wild-type Fbw7 promoted c-Myc turnover in cells, an Fbw7 mutant lacking the F-box domain delayed it.
- FBXW7 destabilizes MYC [nuclear factor] by ubiquitination; target modified by phosphorylation:Ser62.
  Evidence (PMID 15103331; Homo sapiens, HEK-293 cell): We now show that the F-box protein Fbw7 interacts with and thereby destabilizes c-Myc in a manner dependent on phosphorylation of MB1
- MEIS1 (Homeobox protein Meis1) [nuclear factor] down-regulates Differentiation (phenotype) (indirect).
  Evidence (PMID 14701735; Homo sapiens, hematopoietic stem cell): Here we demonstrate that MLL-ENL immortalizes cells mainly through inducing a reversible block on myeloid differentiation that is dependent on upregulation of Hoxa9 and Meis1 and that enforced expression of these two genes is sufficient to substitute for MLL-ENL function.
- MEIS1 [nuclear factor] up-regulates Proliferation (phenotype) (indirect).
  Evidence (PMID 19109563; Homo sapiens, leukemia cell): These results show that MEIS1 expression is important for MLL-rearranged leukemias and suggest that MEIS1 promotes cell-cycle entry.Flow cytometric analysis of PI-stained nuclei showed that Meis1 knockdown led to a cell-cycle arrest in the G0/G1 phase.
- MEIS1 [nuclear factor] down-regulates Apoptosis (phenotype) (indirect).
  Evidence (PMID 19109563; Homo sapiens, leukemia cell): To discern the mechanisms by which Meis1 inhibition leads to reduced cell growth, we performed cell-cycle and apoptosis analyses.Meis1 knockdown also resulted in increased apoptosis, as evidenced by increased uptake of PI and a stain for activated caspases (CaspaTag) by M26-transduced cells compared with control cells. These results indicate that Meis1 is required for proliferation and survival of 4166 leukemia cells.
- CCND1 (G1/S-specific cyclin-D1) [nuclear factor] up-regulates Proliferation (phenotype) (indirect).
  Evidence (PMID 18177723; Homo sapiens): Cyclin D1 is necessary for proliferation of different cell types, including myogenic cells.
- HOXA9 (Homeobox protein Hox-A9) [nuclear factor] up-regulates the activity of MEIS1 [nuclear factor] by binding.
  Evidence (PMID 9343407; in vitro; 2): We now show that the Hoxa-9 protein physically interacts with Meis1 proteins. Hox proteins from the other AbdB-like paralogs, Hoxa-10, Hoxa-11, Hoxd-12, and Hoxb-13, also form DNA binding complexes with Meis1b. DNA binding complexes formed by Meis1 with Hox proteins dissociate much more slowly than DNA complexes with Meis1 alone, suggesting that Hox proteins stabilize the interactions of Meis1 proteins with their DNA targets.
- MDM2 (E3 ubiquitin-protein ligase Mdm2) destabilizes TP53 [nuclear factor] by ubiquitination.
  Evidence (PMID 22337874; Homo sapiens): The E3 ubiquitin ligase, MDM2, uses a dual-site mechanism to ubiquitinate and degrade the tumor suppressor protein p53, involving interactions with the N-terminal hydrophobic pocket and the acidic domain of MDM2.
  Evidence (PMID 23150757; Homo sapiens): Dual Roles of MDM2 in the Regulation of p53: Ubiquitination Dependent and Ubiquitination Independent Mechanisms of MDM2 Repression of p53 Activity
  Evidence (PMID 10935507; Homo sapiens): Many posttranslational modifications of p53, such as phosphorylation, dephosphorylation, acetylation and ribosylation, have been shown to occur following cellular stress. Some of these modifications may activate the p53 protein, interfere with MDM2 binding and/or dictate cellular localization of p53.
- TET2 (Methylcytosine dioxygenase TET2) up-regulates the activity of WT1 [nuclear factor] by binding.
  Evidence (PMID 25601757; Homo sapiens, KG-1 cell, HL-60 cell): In this study, we demonstrate that WT1 binds directly to TET2 and recruits TET2 to specific genomic sites to regulate the expression of WT1 target genes.
- MYC (Myc proto-oncogene protein) [nuclear factor] represses the expression of CDKN2A by transcriptional regulation.
  Evidence (PMID 12835716; Homo sapiens): C-myc also directly represses transcription of cdk kinase inhibitors including p27kip1, p21cip1, p15ink4b and p16ink4a
- MYC [nuclear factor] up-regulates Proliferation (phenotype) (indirect).
  Evidence (PMID 9552384; Homo sapiens): C-myc has emerged as one of the central regulators of mammalian cell proliferation.
- TP53 (Cellular tumor antigen p53) [nuclear factor] down-regulates Proliferation (phenotype) (indirect).
  Evidence (PMID 7667317; Homo sapiens, fibroblast): P53 controls both the G2/M and the G1 cell cycle checkpoints and mediates reversible growth arrest in human fibroblasts
- TP53 [nuclear factor] up-regulates Apoptosis (phenotype) (indirect).
  Evidence (PMID 24212651; Homo sapiens): P53 is a nuclear transcription factor with a pro-apoptotic function
- TP53 [nuclear factor] increases the expression of MDM2 by transcriptional regulation (indirect).
  Evidence (PMID 7958853; Mus musculus): The p53 tumor suppressor protein trans-activates mdm2 itself, which is therefore considered a component of a p53 negative feedback loop.
- TP53 [nuclear factor] down-regulates the activity of BCL2 by binding.
  Evidence (PMID 19007744; Homo sapiens; Cytosolic p53): Mechanistic insights into the mitochondrial function of wtp53 came when it was realized that mitochondrially translocated p53 interacts directly with members of the Bcl-2 family, which are central in governing the induction of mitochondrial outer membrane permeabilization. In response to stress, wtp53 interacts with and neutralizes the anti-apoptotic members Bcl-xL and Bcl-2. This interaction stimulates MOMP and subsequent apoptosis
- WT1 (Wilms tumor protein) [nuclear factor] down-regulates Proliferation (phenotype) (indirect).
  Evidence (PMID 25601757; Homo sapiens, HL-60 cell): Cell proliferation was stimulated by the knockdown of either TET2 or WT1 gene in KG-1 cells, but not additively by the co-depletion of both genes. Collectively, these results suggest that TET2 and WT1 function in the same pathway to inhibit leukemia cell proliferation and colony formation.
- BCL2 (Apoptosis regulator Bcl-2) down-regulates Apoptosis (phenotype) (indirect).
  Evidence (PMID 1286168; Homo sapiens): Bcl-2 functions to inhibit apoptosis in a variety of in vitro and in vivo experiments, suggesting interference with a central mechanism of apoptosis

Genes: BCL2, CCND1, CDKN2A, DNMT3A, FBXW7, HOXA9, IDH1, IDH2, MDM2, MEIS1, MYC, NPM1, TET2, TP53, WT1

Pathway: DNMT3A in AML
SIGNOR pathway: SIGNOR-AML-DNMT3A

In de novo AML, without cytogenetic aberrations, somatic missense mutations of the DNA methyltransferase 3A (DNMT3A) have been frequently (22%) reported. Mammalian DNA methyltransferases (DNMTs) catalyze the transfer of a methyl group onto the 5′-position of cytosine at CpG dinucleotides. DNA methylation regulates the expression of oncogenes and tumor-suppressor genes. DNMT3A forms homo- and heterotetrameric complexes, therefore, mutations in DNMT3A can directly alter DNMT3A function or change the enzyme interaction with partner proteins. In fact, some DNMT3A mutants show enhanced activity, while others show attenuated ability, to methylate target genes.Loss of function of DNMT3A (the best characterized is the mutation R882H) may cause focal promoter hypomethylation, associated to transcriptional reactivation of the leukemogenic HOX cofactor MEIS1 and homeobox genes. On the other end, a subset of AML mutations of DNMT3 display enhanced ability to perform an aberrant, non-CpG methylation, associated with maintaining pluripotency. PMID:26434589; PMID:30705090